Pathway figure: Enzymatic halogenation and dehalogenation reactions: pervasive and mechanistically diverse
Paper: Enzymatic halogenation and dehalogenation reactions: pervasive and mechanistically diverse. Vinayak Agarwal, et al. Chem Rev. ;117(8):5619-5674. PMC5575885, F37
Candidate Homo sapiens genes, from OCR of the figure and alias matching: DECR1, TIMP1, PEPC, PGC, CPB1, CPB2, PCOLCE

Caption: (A) Bacterial pathway for degradation of 109. (B) Mechanism for dehalogenation of 109 by GST-like PcpC. Keto-enol tautomerization is followed by conjugation to glutathione (GS−). Attack by an active site cysteine thiolate forms a protein-glutathione thioester and the dehalogenated product. The catalytic cycle is completed by the resolution of the protein-glutathione thioester by an exogenous glutathione thiolate.
